Pathway figure: ABA biosynthetic pathway
Paper: Action of Natural Abscisic Acid Precursors and Catabolites on Abscisic Acid Receptor Complexes. Michal Kepka, et al. Plant Physiol. 2011 Dec;157(4):2108-2119. PMC3327214, Figure 1

Caption: ABA biosynthetic pathway. See text for a detailed description.
